Organism: Chromobacterium violaceum (strain ATCC 12472 / DSM 30191 / JCM 1249 / CCUG 213 / NBRC 12614 / NCIMB 9131 / NCTC 9757 / MK)

Member: D-alanine--D-alanine ligase A, gene ddlA (CV_2472), UniProt Q7NV72, EC 6.3.2.4
  2 D-alanine + ATP = D-alanyl-D-alanine + ADP + phosphate + H(+) [RHEA:11224]
  Cofactors: Mg(2+), Mn(2+)
  Location: Cytoplasm
  Evidence for the pathway: by sequence model
Member: D-alanine--D-alanine ligase B, gene ddlB (CV_4341), UniProt Q7NQ01, EC 6.3.2.4
  2 D-alanine + ATP = D-alanyl-D-alanine + ADP + phosphate + H(+) [RHEA:11224]
  Cofactors: Mg(2+), Mn(2+)
  Location: Cytoplasm
  Function: Cell wall formation.
  Evidence for the pathway: by sequence model
Member: Phospho-N-acetylmuramoyl-pentapeptide-transferase, gene mraY (CV_4346), UniProt Q7NPZ6, EC 2.7.8.13
  UDP-N-acetyl-alpha-D-muramoyl-L-alanyl-gamma-D-glutamyl-meso-2,6-diaminopimeloyl-D-alanyl-D-alanine + di-trans,octa-cis-undecaprenyl phosphate = di-trans,octa-cis-undecaprenyl diphospho-N-acetyl-alpha-D-muramoyl-L-alanyl-D-glutamyl-meso-2,6-diaminopimeloyl-D-alanyl-D-alanine + UMP [RHEA:28386]
  Cofactors: Mg(2+)
  Location: Cell inner membrane; Multi-pass membrane protein
  Evidence for the pathway: by sequence model
Member: Biosynthetic peptidoglycan transglycosylase, gene mtgA (CV_3586), UniProt Q7NS41, EC 2.4.99.28
  [GlcNAc-(1->4)-Mur2Ac(oyl-L-Ala-gamma-D-Glu-L-Lys-D-Ala-D-Ala)](n)-di-trans,octa-cis-undecaprenyl diphosphate + beta-D-GlcNAc-(1->4)-Mur2Ac(oyl-L-Ala-gamma-D-Glu-L-Lys-D-Ala-D-Ala)-di-trans,octa-cis-undecaprenyl diphosphate = [GlcNAc-(1->4)-Mur2Ac(oyl-L-Ala-gamma-D-Glu-L-Lys-D-Ala-D-Ala)](n+1)-di-trans,octa-cis-undecaprenyl diphosphate + di-trans,octa-cis-undecaprenyl diphosphate + H(+) [RHEA:23708]
  Location: Cell inner membrane; Single-pass membrane protein
  Function: Peptidoglycan polymerase that catalyzes glycan chain elongation from lipid-linked precursors.
  Evidence for the pathway: by sequence model
Member: UDP-N-acetylglucosamine 1-carboxyvinyltransferase, gene murA (CV_0440), UniProt Q7P0X5, EC 2.5.1.7
  phosphoenolpyruvate + UDP-N-acetyl-alpha-D-glucosamine = UDP-N-acetyl-3-O-(1-carboxyvinyl)-alpha-D-glucosamine + phosphate [RHEA:18681]
  Location: Cytoplasm
  Function: Cell wall formation. Adds enolpyruvyl to UDP-N-acetylglucosamine.
  Evidence for the pathway: by sequence model
Member: UDP-N-acetylenolpyruvoylglucosamine reductase, gene murB (CV_1592), UniProt Q7NXN4, EC 1.3.1.98
  UDP-N-acetyl-alpha-D-muramate + NADP(+) = UDP-N-acetyl-3-O-(1-carboxyvinyl)-alpha-D-glucosamine + NADPH + H(+) [RHEA:12248]
  Cofactors: FAD
  Location: Cytoplasm
  Function: Cell wall formation.
  Evidence for the pathway: by sequence model
Member: UDP-N-acetylmuramate--L-alanine ligase, gene murC (CV_4342), UniProt Q7NQ00, EC 6.3.2.8
  UDP-N-acetyl-alpha-D-muramate + L-alanine + ATP = UDP-N-acetyl-alpha-D-muramoyl-L-alanine + ADP + phosphate + H(+) [RHEA:23372]
  Location: Cytoplasm
  Function: Cell wall formation.
  Evidence for the pathway: by sequence model
Member: UDP-N-acetylmuramoylalanine--D-glutamate ligase, gene murD (CV_4345), UniProt Q7NPZ7, EC 6.3.2.9
  UDP-N-acetyl-alpha-D-muramoyl-L-alanine + D-glutamate + ATP = UDP-N-acetyl-alpha-D-muramoyl-L-alanyl-D-glutamate + ADP + phosphate + H(+) [RHEA:16429]
  Location: Cytoplasm
  Function: Cell wall formation. Catalyzes the addition of glutamate to the nucleotide precursor UDP-N-acetylmuramoyl-L-alanine (UMA).
  Evidence for the pathway: by sequence model
Member: UDP-N-acetylmuramoyl-L-alanyl-D-glutamate--2,6-diaminopimelate ligase, gene murE (CV_4348), UniProt Q7NPZ4, EC 6.3.2.13
  UDP-N-acetyl-alpha-D-muramoyl-L-alanyl-D-glutamate + meso-2,6-diaminopimelate + ATP = UDP-N-acetyl-alpha-D-muramoyl-L-alanyl-gamma-D-glutamyl-meso-2,6-diaminopimelate + ADP + phosphate + H(+) [RHEA:23676]
  Cofactors: Mg(2+)
  Location: Cytoplasm
  Evidence for the pathway: by sequence model
Member: UDP-N-acetylglucosamine--N-acetylmuramyl-(pentapeptide) pyrophosphoryl-undecaprenol N-acetylglucosamine transferase, gene murG (CV_4343), UniProt Q7NPZ9, EC 2.4.1.227
  di-trans,octa-cis-undecaprenyl diphospho-N-acetyl-alpha-D-muramoyl-L-alanyl-D-glutamyl-meso-2,6-diaminopimeloyl-D-alanyl-D-alanine + UDP-N-acetyl-alpha-D-glucosamine = di-trans,octa-cis-undecaprenyl diphospho-[N-acetyl-alpha-D-glucosaminyl-(1->4)]-N-acetyl-alpha-D-muramoyl-L-alanyl-D-glutamyl-meso-2,6-diaminopimeloyl-D-alanyl-D-alanine + UDP + H(+) [RHEA:31227]
  Location: Cell inner membrane; Peripheral membrane protein; Cytoplasmic side
  Evidence for the pathway: by sequence model

Pathway: peptidoglycan biosynthesis (cell wall biogenesis) in Chromobacterium violaceum (strain ATCC 12472 / DSM 30191 / JCM 1249 / CCUG 213 / NBRC 12614 / NCIMB 9131 / NCTC 9757 / MK).
